Protoheme biosynthesis in Prochlorococcus marinus (strain AS9601)

Class: Porphyrin-containing compound metabolism

Sub-pathway: protoheme from protoporphyrin-IX
Step 1 of 1: Ferrochelatase, gene hemH (A9601_05811), UniProt A2BQ06, EC 4.98.1.1
  heme b + 2 H(+) = protoporphyrin IX + Fe(2+) [RHEA:22584]
  Location: Cytoplasm
  Evidence for the pathway: by sequence model
